A drug

[Properties]
* Source: Commiphora myrrha

[Efficacy]
* Analeptic, Anti-inflammatory, Antitumor

This drug is Myrrh (USP).
KEGG drug D08948

[Classification]
* Classification of Japanese OTC drugs > Agents for respiratory organs > 27 Gargles
* Risk category of Japanese OTC drugs > Second-class OTC drugs > Crude drugs > Myrrh
* Risk category of Japanese OTC drugs > Third-class OTC drugs > Crude drugs > Myrrh
* Crude drugs > Dicot plants: rosids > Burseraceae (frankincense family)

[Comment]
* Burseraceae (frankincense family) Commiphora myrrha resin

[Cross-references]
* CAS: 9000-45-7
* PubChem: 96025631
